MEX3B (mex-3 homolog B (C. elegans))
Signalling relations curated in SPIKE. Organism: Homo sapiens.

Interacts with: RAP1GAP (IP) [PMID 16169070]; UBE2D3 (IP) [PMID 16169070]